Dimethylallyl diphosphate biosynthesis in Pseudomonas putida (strain GB-1)

Class: Isoprenoid biosynthesis

Sub-pathway: dimethylallyl diphosphate from (2E)-4-hydroxy-3-methylbutenyl diphosphate
Step 1 of 1: 4-hydroxy-3-methylbut-2-enyl diphosphate reductase, gene ispH (PputGB1_0652), UniProt B0KM87, EC 1.17.7.4
  isopentenyl diphosphate + 2 oxidized [2Fe-2S]-[ferredoxin] + H2O = (2E)-4-hydroxy-3-methylbut-2-enyl diphosphate + 2 reduced [2Fe-2S]-[ferredoxin] + 2 H(+) [RHEA:24488]
  dimethylallyl diphosphate + 2 oxidized [2Fe-2S]-[ferredoxin] + H2O = (2E)-4-hydroxy-3-methylbut-2-enyl diphosphate + 2 reduced [2Fe-2S]-[ferredoxin] + 2 H(+) [RHEA:24825]
  Cofactors: [4Fe-4S] cluster
  Function: Catalyzes the conversion of 1-hydroxy-2-methyl-2-(E)-butenyl 4-diphosphate (HMBPP) into a mixture of isopentenyl diphosphate (IPP) and dimethylallyl diphosphate (DMAPP). Acts in the terminal step of the DOXP/MEP pathway for isoprenoid precursor biosynthesis.
  Evidence for the pathway: by sequence model
